A KEGG ortholog group

[Functional classification]
  KEGG Orthology (KO) > Not Included in Pathway or Brite > Unclassified: metabolism > Enzymes with EC numbers

The ortholog described above: gliotoxin biosynthesis cytochrome P450 monooxygenase
KEGG ortholog K22122
Symbol: GLIF
EC: 1.-.-.-

[References]
  Gardiner DM and Howlett BJ. Bioinformatic and expression analysis of the putative gliotoxin biosynthetic gene cluster of Aspergillus fumigatus. FEMS Microbiol Lett 248:241-8 (2005) PMID:15979823
